Reaction: chlorite + Acceptor + H2O = chloric acid + a reduced two electron carrier
Not balanced or not checked.
Compounds:
- chlorite (MNXM1108022; chebi:17441), ClO2, charge -1, SMILES [O-][Cl+][O-]
- Acceptor (MNXM8975; keggC:C00028)
- H2O (WATER; mnx:WATER), H2O, charge 0, SMILES [H]O[H]
- chloric acid (MNXM1108149; chebi:17322), HClO3, charge 0, SMILES [H]O[Cl+2]([O-])[O-]
- a reduced two electron carrier (MNXM36; metacycM:Donor-H2), H4*, charge 0, SMILES [H][*]([H])([H])[H]

The same reaction in each source database:
- MetaCyc: chlorate + a reduced two electron carrier => chlorite + H2O + an oxidized electron carrier + H+

Names: chlorate reductase
EC numbers: 1.97.1.1 (chlorate reductase)
Source identifiers: MetaCyc 1.97.1.1-RXN
MetaNetX MNXR115007
